Diagram of the inhibition of TSLP Signaling by HZ-1127 and TEZE
Development of a novel humanized anti-TSLP monoclonal antibody HZ-1127 with anti-allergic diseases and cancer potential. Xiaolei Liu, et al. Antib Ther. 2024 Apr;7(2). PMC10983073, F3

The diagram of the inhibition of TSLP Signaling by HZ-1127 and TEZE. The left panel depicts the canonical TSLP signaling pathway initiated by TSLP binding to its receptor complex, consisting of TSLPR and IL-7Rα on the cell surface. This interaction activates the JAK1/JAK2 pathway, leading to the phosphorylation and nuclear translocation of STAT5 and STAT3, which ultimately results in cytokine gene expression and subsequent inflammatory response. Right panel demonstrates the inhibitory action of HZ-1127, and TEZE as a positive control, on TSLP signaling. HZ-1127 effectively blocks the binding of TSLP to its receptor, thereby preventing the downstream activation of the JAK/STAT pathway, NF-κB, PI3K, and MAPK pathways, culminating in the suppression of cytokine gene expression and the mitigation of the inflammatory response

Possible Homo sapiens genes, matched automatically to the figure's text: TSLP, JAK2, JAK1, STAT3
